MNXR131291: 1,2-alpha-L-fucosidase

Reaction: alpha-L-fucose (MNXM1364298) + beta-lactose (MNXM734837) = alpha-L-Fuc-(1->2)-beta-D-Gal-(1->4)-D-GlcNAc (MNXM735746) + H2O (WATER)
Not balanced or not checked.
Compounds:
- alpha-L-fucose (MNXM1364298; chebi:42548), C6H12O5, charge 0, SMILES C[C@@H]1O[C@@H](O)[C@@H](O)[C@H](O)[C@@H]1O
- beta-lactose (MNXM734837; chebi:36218), C12H22O11, charge 0, SMILES OC[C@H]1O[C@@H](O[C@H]2[C@H](O)[C@@H](O)[C@H](O)O[C@@H]2CO)[C@H](O)[C@@H](O)[C@H]1O
- alpha-L-Fuc-(1->2)-beta-D-Gal-(1->4)-D-GlcNAc (MNXM735746; chebi:62263), C20H35NO15, charge 0, SMILES CC(=O)N[C@H]1C(O)O[C@H](CO)[C@@H](O[C@@H]2O[C@H](CO)[C@H](O)[C@H](O)[C@H]2O[C@@H]2O[C@@H](C)[C@@H](O)[C@@H](O)[C@@H]2O)[C@@H]1O
- H2O (WATER; mnx:WATER), H2O, charge 0, SMILES [H]O[H]
EC numbers: 3.2.1.63 (1,2-alpha-L-fucosidase)

The same reaction in each source database:
- SABIO-RK 12400: H2O + 2'-Fucosyllactose = beta-D-Lactose + L-Fucose
